Candidate Homo sapiens genes, from OCR of the figure and alias matching: YY1, SPAG5-AS1, SPAG5, USP14, MTOR

Caption: SPAG5‐AS1/miR‐769‐5p/YY1‐positive feedback loop transcriptionally induced SPAG5 and SPAG5‐AS1 interacted with USP14 to induce de‐ubiquitination of SPAG5, so that AKT/mTOR signalling was activated to inhibit autophagy and induce apoptosis in podocytes
Paper: SPAG5‐AS1 inhibited autophagy and aggravated apoptosis of podocytes via SPAG5/AKT/mTOR pathway. Jun Xu, et al. Cell Prolif. 2020 Feb;53(2):e12738. PMC7046304, F8
Pathway figure: SPAG5‐AS1/miR‐769‐5p/YY1‐positive feedback loop transcriptionally induced SPAG5 and SPAG5‐AS1 interacted with USP14 to induce de‐ubiquitination of SPAG5, so that AKT/mTOR signalling was activated to inhibit autophagy and induce apoptosis in podocytes
